apigenin-6-C-(2''-O-rhamnopyranosyl)-fucopyranoside
Rattus norvegicus, Comparative Toxicogenomics Database, MeSH C540362

Interactions in context:
- 2-(2-amino-3-methoxyphenyl)-4H-1-benzopyran-4-one inhibits the reaction [apigenin-6-C-(2''-O-rhamnopyranosyl)-fucopyranoside promotes the reaction [Glucose results in increased secretion of INS1 protein]] (PMID 19070612)
- apigenin-6-C-(2''-O-rhamnopyranosyl)-fucopyranoside promotes the reaction [Glucose results in increased secretion of INS1 protein] (PMID 19070612)
- Colchicine inhibits the reaction [apigenin-6-C-(2''-O-rhamnopyranosyl)-fucopyranoside promotes the reaction [Glucose results in increased secretion of INS1 protein]] (PMID 19070612)
- Cycloheximide inhibits the reaction [apigenin-6-C-(2''-O-rhamnopyranosyl)-fucopyranoside promotes the reaction [Glucose results in increased secretion of INS1 protein]] (PMID 19070612)
- Ro 31-8220 inhibits the reaction [apigenin-6-C-(2''-O-rhamnopyranosyl)-fucopyranoside promotes the reaction [Glucose results in increased secretion of INS1 protein]] (PMID 19070612)
- Wortmannin inhibits the reaction [apigenin-6-C-(2''-O-rhamnopyranosyl)-fucopyranoside promotes the reaction [Glucose results in increased secretion of INS1 protein]] (PMID 19070612)
